Glecaprevir (USAN/INN)
KEGG drug D10814

[Properties]
  Formula: C38H46F4N6O9S
  Exact mass: 838.2983
  Mol weight: 838.87

[Efficacy]
  Antiviral, Protease inhibitor

[Targets]
  HCV NS3/4A protease

[Pathways of the targets]
  Viral genome structure (ko03230)
  Viral replication (ko03240)
  Hepatitis C (ko05160)

[Class]
  Antiviral
  DG03198  Anti-HCV agent
  DG02001  HCV NS3/4A protease inhibitor

[Classification]
  Drug groups > Antiviral > DG03198  Anti-HCV agent > DG02001  HCV NS3/4A protease inhibitor > DG01983  Glecaprevir
  Antimicrobials > Antivirals > Polyprotein cleavage inhibitor > HCV NS3/4A inhibitor

[Comment]
  Treatment of hepatitis C infection
  Chemical structure group: DG01983
  Product (mixture): D11014<JP/US>

[Cross-references]
  CAS: 1365970-03-1
  PubChem: 319902615
  PDB-CCD: O31[PDBj]
